Apoptosis Network (SBML model, repository KevinJChen/cellcollective) (part 2 of 2)

Publication: PMID 19422837

To understand the design principles of the molecular interaction network associated with the irreversibility of cell apoptosis and the stability of cell surviving, we constructed a Boolean network integrating both the intrinsic and extrinsic pro-apoptotic pathways with pro-survival signal transduction pathways. We performed statistical analyses of the dependences of cell fate on initial states and on input signals. The analyses reproduced the well-known pro- and anti-apoptotic effects of key external signals and network components. We found that the external GF signal by itself did not change the apoptotic ratio from randomly chosen initial states when there is no external TNF signal, but can significantly offset apoptosis induced by the TNF signal. While a complete model produces the expected irreversibility of the apoptosis process, alternative models missing one or more of four selected inter-component connections indicate that the feedback loops directly involving the caspase 3 are essential for maintaining irreversibility of apoptosis. The feedback loops involving P53 showed compensating effects when those involving caspase 3 have been removed. The GF signal significantly increases the stability of the surviving states of the network. The apoptosis network seems to use different modules by design to control the irreversibility of the apoptosis process and the stability of the surviving states. Such a design may accommodate the needed plasticity for the network to adapt to different cellular environments: depending on the strength of external pro-surviving signals, apoptosis can be induced either easily or difficultly by pro-apoptotic signal of varying strengths, but proceed with invariable irreversibility.

- JNK: symbol S_29; in cytosol; initial 0; levels 0-1. Mitogen-activated protein kinase 8 [Homo sapiens (human)]
- TRAF2: symbol S_30; in cytosol; initial 0; levels 0-1. TNF receptor-associated factor 2 [Homo sapiens(human)]
- Mdm2: symbol S_31; in cytosol; initial 0; levels 0-1. MDM2 oncogene, E3 ubiquitin protein ligase [Homo sapiens (human)]
- PTEN: symbol S_32; in cytosol; initial 0; levels 0-1. Phosphatase and tensin homolog
- Mito: symbol S_33; in cytosol; initial 0; levels 0-1. Represents the release of apoptotic signals from the mitochondria [1].
- Cas9: symbol S_34; in cytosol; initial 0; levels 0-1. Caspase 9, apoptosis-related cysteine peptidase [Homo sapiens
- Cas3: symbol S_35; in cytosol; initial 0; levels 0-1. Caspase 3, apoptosis-related cysteine peptidase [Homo sapiens
- IKK: symbol S_36; in cytosol; initial 0; levels 0-1. Inhibitor of kappa light polypeptide gene enhancer in B-cells, kinase beta [Homo sapiens(human)]
- GFR: symbol S_37; in cytosol; initial 0; levels 0-1. Represents "growth family receptors" in the Apoptosis Network [1].
- cFLIP: symbol S_38; in cytosol; initial 0; levels 0-1. CASP8 and FADD-like apoptosis regulator [Homo sapiens(human)]
- PIP3: symbol S_39; in cytosol; initial 0; levels 0-1. Phosphatidylinositol Triphosphate PubChem ID:
- NIK: symbol S_41; in cytosol; initial 0; levels 0-1. Mitogen-activated protein kinase kinase kinase 14 [Homo sapiens(human)] UniProt ID: Q99558

Logical rules
- Cas8: level 1 if S_18 = 1 and not (S_38 = 1) or S_24 = 1 and not (S_38 = 1); otherwise 0
   inputs: Cas6 (activates), cFLIP (inhibits), FADD (activates)
   Cas6 and FADD can each independently activate cas8. cFlip is an inhibitor of cas8 and is dominant over both activators [1].
- PIP2: level 1 if S_37 = 1; otherwise 0
   inputs: GFR (activates)
   GFR activates PIP2 [1].
- IAP: level 1 if S_16 = 1 and not (S_33 = 1 or S_35 = 1 and S_24 = 1); otherwise 0
   inputs: Cas3 (inhibits), Mito (inhibits), Cas6 (activates), NFkB (activates)
   NFkB activates IAP. Mito can inhibit IAP and Cas3 and Cas6 jointly inhibit IAP. All inhibitors are dominant over activators[1].
- MEKK1: level 1 if S_28 = 1; otherwise 0
   inputs: RIP (activates)
   RIP activates Mekk1 [1].
- BAD: level 1 if S_15 = 1 and not (S_27 = 1); otherwise 0
   inputs: p53 (activates), AKT (inhibits)
   BAD is activated by p53 and inactivated by AKT [1].
- BID: level 1 if S_29 = 1 and S_15 = 1 and not (S_14 = 1) or S_1 = 1 and S_15 = 1 and not (S_14 = 1); otherwise 0
   inputs: JNK (activates), p53 (activates), BclX (inhibits), Cas8 (activates)
   Cas8 and JNK are activators of BID but both require the presence of p53 to activate BID. BclX is an inhibitor of BID and is dominant over all activators [1].
- JNKK: level 1 if S_4 = 1 and not (S_27 = 1); otherwise 0
   inputs: AKT (inhibits), MEKK1 (activates)
   MEKK1 activates JNKK, while AKT inhibits JNKK and is dominant over MEKK1 [1].
- TRADD: level 1 if S_20 = 1; otherwise 0
   inputs: TNFR1 (activates)
   TNFR1 activates TRADD [1].
- Apaf1: level 1 if S_15 = 1; otherwise 0
   inputs: p53 (activates)
   p53 activates Apaf1 [1].
- APC: level 1 if S_34 = 1 and S_33 = 1 and S_10 = 1 and not (S_3 = 1); otherwise 0
   inputs: Mito (activates), Cas9 (activates), IAP (inhibits), Apaf1 (activates)
   Apaf1, Casp9 and Mito are all required to activate APC. IAP inhibits APC [1].
- Cas7: level 1 if S_1 = 1 and not (S_3 = 1) or S_11 = 1 and not (S_3 = 1); otherwise 0
   inputs: APC (activates), IAP (inhibits), Cas8 (activates)
   Caspase 7 is activated by APC or caspase 8. IAP is a negative regulator of caspase 7 and is dominant over both activators [1].
- DNADamageEvent: level 1 if S_35 = 1; otherwise 0
   inputs: Cas3 (activates)
   Cas3 activates DNADamage [1].
- BclX: level 1 if S_16 = 1 and not (S_15 = 1 or S_6 = 1); otherwise 0
   inputs: BAD (inhibits), p53 (inhibits), NFkB (activates)
   NFkB activates BclX, while both BAD and p53 are inhibitor s of BclX and are dominant over NfkB [1].
- p53: level 1 if S_29 = 1 and not (S_31 = 1) or S_13 = 1 and not (S_31 = 1); otherwise 0
   inputs: JNK (activates), Mdm2 (inhibits), DNADamageEvent (activates)
   DNADamageEvent and JNK each activate p53. Mdm2 inhibits p53 and is dominant over both activators [1].
- NFkB: level 1 if not (S_22 = 1); otherwise 0
   inputs: IkB (inhibits)
   IkB inactivates NFkB [1].
- Cas12: level 1 if S_12 = 1; otherwise 0
   inputs: Cas7 (activates)
   Cas7 activates Cas12 [1].
- FADD: level 1 if S_9 = 1; otherwise 0
   inputs: TRADD (activates)
   TRADD activates FADD [1].
- A20: level 1 if S_16 = 1; otherwise 0
   inputs: NFkB (activates)
   NFkB inhibits A20 [1].
- TNFR1: level 1 if S_5 = 1; otherwise 0
   inputs: TNF (activates)
   TNFR1 is activated by TNF [1].
- Apoptosis: level 1 if S_13 = 1; otherwise 0
   inputs: DNADamageEvent (activates)
   DNADamageEvent activates Apoptosis.
- IkB: level 1 if S_16 = 1 and not (S_36 = 1); otherwise 0
   inputs: NFkB (activates), IKK (inhibits)
   NFkB activates ikb and IKK deactivates ikb and is dominant over the effect of NFkB [1].
- PI3K: level 1 if S_37 = 1; otherwise 0
   inputs: GFR (activates)
   GFR activates PI3K [1].
- Cas6: level 1 if S_35 = 1 and not (S_3 = 1); otherwise 0
   inputs: Cas3 (activates), IAP (inhibits)
   Cas3 is positive regulator of Cas6 and IAP is a negative regulator of Cas6 and is dominant over Cas3 [1].
- TNFR2: level 1 if S_5 = 1; otherwise 0
   inputs: TNF (activates)
   TNF activates TNFR2 [1].
- TRAF: level 1 if S_9 = 1; otherwise 0
   inputs: TRADD (activates)
   TRADD activates TRAF [1].
- AKT: level 1 if S_39 = 1; otherwise 0
   inputs: PIP3 (activates)
   PIP3 activates Akt [1, 2].
- RIP: level 1 if S_9 = 1; otherwise 0
   inputs: TRADD (activates)
   TRADD activates RIP [1].
- JNK: level 1 if S_8 = 1; otherwise 0
   inputs: JNKK (activates)
   JNKK activates JNK [1].
- TRAF2: level 1 if S_25 = 1 or S_28 = 1; otherwise 0
   inputs: RIP (activates), TNFR2 (activates)
   TNFR2 activates TRAF2 [1].  RIP activates TRAF2.
- Mdm2: level 1 if S_15 = 1 or S_27 = 1; otherwise 0
   inputs: p53 (activates), AKT (activates)
   AKt and p53 each activate Mdm2 [1].
- PTEN: level 1 if S_15 = 1; otherwise 0
   inputs: p53 (activates)
   p53 activates PTEN [1].
- Mito: level 1 if S_7 = 1 and not (S_14 = 1); otherwise 0
   inputs: BclX (inhibits), BID (activates)
   BID activates Mito, while BclX deactivates Mito and is dominant over BID [1].
- Cas9: level 1 if S_17 = 1 and not (S_27 = 1 or S_3 = 1) or S_35 = 1 and not (S_27 = 1 or S_3 = 1); otherwise 0
   inputs: Cas3 (activates), AKT (inhibits), Cas12 (activates), IAP (inhibits)
- Cas3: level 1 if S_24 = 1 and not (S_3 = 1) or S_1 = 1 and not (S_3 = 1) or S_11 = 1 and not (S_3 = 1); otherwise 0
   inputs: APC (activates), Cas6 (activates), IAP (inhibits), Cas8 (activates)
   APC, Cas6, and Cas8 can each activate Cas3. IAP is a negative regulator of Cas3 and is dominant over all positive regulators [1].
- IKK: level 1 if S_41 = 1 and not (S_19 = 1) or S_27 = 1 and not (S_19 = 1); otherwise 0
   inputs: AKT (activates), A20 (inhibits), NIK (activates)
   AKT and NIK each activate IKK, while A20 inhibits IKK and is dominant over both activators [1].
- GFR: level 1 if S_40 = 1; otherwise 0
   inputs: GF (activates)
   GF activates GFR [1].
- cFLIP: level 1 if S_26 = 1; otherwise 0
   inputs: TRAF (activates)
   TRAF activates cFLIP [1].
- PIP3: level 1 if S_23 = 1 and S_2 = 1 and not (S_32 = 1); otherwise 0
   inputs: PIP2 (activates), PTEN (inhibits), PI3K (activates)
   PI3K and pip2 are both required to activate pip3. PTEN inhibits pip3 and is dominant over all activators [1].
- NIK: level 1 if S_30 = 1; otherwise 0
   inputs: TRAF2 (activates)
   TRAF2 activates NIK [1].